selenop (ZFIN:ZDB-GENE-030311-1)
Organism: Danio rerio
Type: Gene Ontology causal activity model

Annotated activities:
- selenop acts causally upstream of or within selenium compound metabolic process [PMID 28488249]